MNXR158100: HCO3 equilibration reaction

Reaction: CO2 (MNXM13) [side 1] + H2O (WATER) [side 1] = CO2 (MNXM13) [side 2] + H2O (WATER) [side 2]
Mass and charge balanced. Transport between compartments.
Compounds:
- CO2 (MNXM13; chebi:16526), CO2, charge 0, SMILES O=C=O
- H2O (WATER; mnx:WATER), H2O, charge 0, SMILES [H]O[H]

The same reaction in each source database:
- BiGG HCO3E1 (HCO3 equilibration reaction): CO2 CO2 [model boundary] + H2O H2O [model boundary] = CO2 CO2 [peroxisome] + H2O H2O [peroxisome]
